Triiodothyronine
Anguilla anguilla, Comparative Toxicogenomics Database, MeSH D014284

Triiodothyronine results in decreased expression of mRNA:
- TSHB (PMID 9356215)
